Candidate Homo sapiens genes, from OCR of the figure and alias matching: LTB, MAPK14, NGF, BLNK, LTA, LYN, LTBR, TRAF2, NOD2, BTK, TNFSF4, BCL10, TNFSF14, EDA, RELA, BCL3, REL, BMP2, AN, CXCR3, IRF1, CXCL2, CXCL10, CXCL11, CXCR2, CCL2, CORT, CCR2, CCR3, CCL20, OSM, SELE, CSF2, VEGFC, FLT4, EPOR, PLAU, LIFR, PLG, LIF, TH, OSTN, CAST, FAS

Paper: PMC9138619
Pathway figure: Molecular Signature of Neuroinflammation Induced in Cytokine-Stimulated Human Cortical Spheroids
